PES4 (SGD:S000001919)
Organism: Saccharomyces cerevisiae S288C
Type: Gene Ontology causal activity model

Annotated activities:
- PES4 acts in mRNA localization resulting in post-transcriptional regulation of gene expression (part of sporulation; input SSP2) [genetic interaction: PMID 28193845]
- PES4 has no recorded molecular function [no data found: GO_REF:0000015]
- PES4 acts in mRNA metabolic process (part of sporulation) [genetic interaction: PMID 28193845]
- PES4 acts in regulation of translation (part of sporulation; input SSP2) [genetic interaction: PMID 28193845]
- PES4 acts in regulation of translation (part of sporulation; input SPS4) [genetic interaction: PMID 28193845]
- PES4 acts in mRNA localization resulting in post-transcriptional regulation of gene expression (part of sporulation; input SPS4) [genetic interaction: PMID 28193845]
Other statements:
- PES4 (located in prospore membrane) [direct assay: PMID 28193845]